ARSA (Homo sapiens): relations recorded in Recon X
These relations were computed from reaction records, so a cited paper may support only one of the underlying steps.

ARSA catalyses a step that precedes the step catalysed by GALC [PMID 235289, 239890, 1352993, 1670590, 1678251, 2562955 and 11 more]; GALNS [PMID 39554, 1755850, 1794986, 1953646, 2111707, 2562955 and 7 more]; GLB1 [PMID 39554, 1755850, 1794986, 1953646, 2111707, 2562955 and 7 more]; NEU1 [PMID 39554, 1755850, 1794986, 1953646, 2111707, 2562955 and 7 more]; STS [PMID 1606923, 2562955, 2969800, 10049998, 11886493].
ARSA controls production of N-acyl-beta-D-galactosylsphingosine [PMID 2562955]; sulfate [PMID 235289, 239890, 1352993, 1670590, 1678251, 2562955 and 6 more].